Dlg2-Kcna1 complex
Rattus norvegicus, CORUM

Proteomic analysis of rat brain Kv1.1 channels by affinity purification and nano-LC mass spectrometry showed that the Kv1.1 protein is assembled into complexes with a variety of molecules. PSD93, one of these proteins, was purified with Kv1.1 from CNS plasma membranes and identified by nano-LC mass spectrometry.

Synonyms: PSD93-Kv1.1 complex
Functions: plasma membrane; potassium channel complex
Cell line: rat brain
Purification: mass spectrometry studies of complexes
Reference: PMID 16504945

Subunits (2):
- Dlg2 (discs large MAGUK scaffold protein 2): Disks large homolog 2
- Kcna1 (potassium voltage-gated channel subfamily A member 1): Potassium voltage-gated channel subfamily A member 1
